Drug: Sodium sulfide (USP)
KEGG drug D09001
Also called: Sodium sulfide nonahydrate

Properties
  Formula: Na2S. 9H2O
  Exact mass: 240.0467
  Mol weight: 240.19

Efficacy
  Caustic

Cross-references
  CAS: 1313-84-4
  PubChem: 96025684
  ChEBI: 76209
  NIKKAJI: J138.806A
